ITGB8 (integrin subunit beta 8)
Homo sapiens, CollecTRI2

Regulator class: other regulator or complex
Content: signed links from curated resources and from text mining of abstracts (ExTRI2); counts in brackets are statements of an increase or a decrease

Activated targets (1):
- ITGA5 (integrin subunit alpha 5): GOA; PMID 24312400

Repressed targets (8):
- ITGB5 (integrin subunit beta 5): GOA; PMID 24312400
- ITGA4 (integrin subunit alpha 4): GOA; PMID 24312400
- ITGA6 (integrin subunit alpha 6): GOA; PMID 24312400
- ITGA11 (integrin subunit alpha 11): GOA; PMID 24312400
- ITGAV (integrin subunit alpha V): GOA; PMID 24312400
- ITGA3 (integrin subunit alpha 3): GOA; PMID 24312400
- ITGA7 (integrin subunit alpha 7): GOA; PMID 24312400
- ITGB1 (integrin subunit beta 1): GOA; PMID 24312400
